UROD (uroporphyrinogen decarboxylase)
Signalling relations curated in SPIKE. Organism: Homo sapiens.

Interacts with: HGS (IP) [PMID 16713569]